A KEGG ortholog group

Functional classification:
- KEGG Orthology (KO) > Not Included in Pathway or Brite > Unclassified: genetic information processing > Viral proteins

Name of this ortholog: Pradovirus DNA polymerase exonuclease subunit
KEGG ortholog K27257
